MNXR165812: reaction in the MetaNetX namespace

Reaction: N(6)-(5-O-phospho-D-ribulosyl)-L-lysyl-[protein] + H2O = L-lysyl-[protein] + aldehydo-D-ribose 5-phosphate
Not balanced or not checked.
Compounds:
- N(6)-(5-O-phospho-D-ribulosyl)-L-lysyl-[protein] (MNXM1091158; rheaG:15792)
- H2O (WATER; mnx:WATER), H2O, charge 0, SMILES [H]O[H]
- L-lysyl-[protein] (MNXM1091310; rheaG:9752)
- aldehydo-D-ribose 5-phosphate (MNXM1363911; chebi:58273), C5H9O8P, charge -2, SMILES O=C[C@H](O)[C@H](O)[C@H](O)COP(=O)([O-])[O-]

The same reaction in each source database:
- Rhea 16553: aldehydo-D-ribose 5-phosphate + L-lysyl-[protein] = N(6)-(5-O-phospho-D-ribulosyl)-L-lysyl-[protein] + H2O
